CHKA (choline kinase alpha)
Signalling relations curated in SPIKE. Organism: Homo sapiens.

Interacts with: RCHY1 (IP) [PMID 16713569]